Curated model of A. baumannii ATCC 19606 (BioModels MODEL2406250008): beta-Alanine metabolism; rn00562 Inositol phosphate metabolism; rn00640 Propanoate metabolism; rn01100 Metabolic pathways; rn01200 Carbon metabolism
Organism: Acinetobacter baumannii ATCC 19606 = CIP 70.34 = JCM 6841
1 reaction and 2 genes.

- 3-Oxopropanoate + CoA + NAD+ → Acetyl-CoA + CO2 + NADH + H+ in the cytoplasm. 3-Oxopropanoate:NAD+ oxidoreductase (decarboxylating, CoA-acetylating) (EC 1.2.1.18, 1.2.1.27), encoded by PROKKA_02391 or PROKKA_01001.

Genes: PROKKA_02391, PROKKA_01001